Pathway figure: Phosphodiesterases and Cardiac cGMP: Evolving Roles and Controversies
Paper: Phosphodiesterases and Cardiac cGMP: Evolving Roles and Controversies. Manling Zhang, et al. Trends Pharmacol Sci. ;32(6):360-365. PMC3106121, F1
Possible Homo sapiens genes, matched automatically to the figure's text: TRPC6, RGS2, RGS4, GATA4
Possible Mus musculus genes, matched automatically to the figure's text: Trpc6, Cm, Rgs2, Rgs4, ras

Caption: Generation of cGMP is shown from both a nitric oxide synthase (NOS) –soluble guanylate cyclase (sGC) pathway, and natriuretic peptide receptor-receptor GC pathway. These are two very different pools, and appear to regulate different aspects of cardiac myocyte function and stress adapatation. Their stimulated PKG is also likely compartmentalized though this remains to be clarified and is depicted here for simplicity as a common pool. Once generated, cGMP can stimulate its effecter kinase PKG, and also regulates and is regulated by phosphodiesterases. Four PDEs (PDE1a, c; PDE2, PDE3a, and PDE5a) have been identified as contributing to hydrolytic regulation and/or signaling in myocytes. PDE1 is calcium-calmodulin (CaM) dependent and is a dual esterase, PDE2 is a cGMP-stimulated cAMP esterase, while PDE3A is principally a cAMP esterase that can be competitively inhibited by cGMP. PDE5a is the only selective cGMP esterase of this group. It has several post-translational activation mechanisms; cGMP binding to N-terminus GAF domains, and PKG phosphorylation at serine 92.On the right of the figure are the targets of PKG. PKG can activate PDE5a – to lower cGMP, but may also target the rGC/NPR complex to stimulate cGMP generation, PKG also phosphorylates phospholamban (PLB) to enhance calcium uptake by the sarcoplasmic reticulum (SR), and mitochondrial proteins to regulate KATP channel opening and provide cardioprotection. Recent studies have also shown revealed it phosphoryates and binds to regulator of G-coupled protein signaling RGS2 and RGS4, both acting to suppress Gαq-coupled signaling cascades (e.g. Ras, MAP kinase, CamKII, and associated transcription factors, NFAT, MEF2 and GATA-4) Studies have also shown PKG directly phosphorylates and suppresses transient receptor potential channel 6, reducing the trigger calcium that has been linked to calcineurin (Cn) activation and subsequent dephosphorylation of NFAT, leading to the latter’s nuclear translocation.
